Organism: Homo sapiens

Regulation collected from pathway and interaction resources:
1. MAP3K1 (Mitogen-activated protein kinase kinase kinase 1) acts on [this gene product] [PhosphoPoint, SPIKE; PMID 14743216, 17145710]
2. RIPK2 (Receptor-interacting serine/threonine-protein kinase 2) acts on [this gene product] [PhosphoPoint, SPIKE; PMID 14743216, 17145710]
3. TNNI3K (Serine/threonine-protein kinase TNNI3K) acts on [this gene product] [HPRD, PhosphoPoint, SPIKE; PMID 12721663]
4. Signalling regulators without a cited paper, each activates [this gene product]: TBK1 [PhosphoNetworks, Wang]
5. hsa-miR-33a-5p targets the mRNA of [this gene product] [miRTarBase; PMID 27199118]
6. Binding partners, no direction known: APP [HPRD, SPIKE; PMID 11430884, 16189514]; GABARAPL1 [SPIKE; PMID 20562859]; HADHA [HINT, IntAct; PMID 29915090, 30850536, 33961781]; MAP1LC3A [SPIKE; PMID 20562859]; MAP1LC3B [SPIKE; PMID 20562859]

Intercellular roles and location: intracellular, peripheral

Target: HADHB
Identifier: P55084
Protein name: Trifunctional enzyme subunit beta, mitochondrial